# DAZAP2
Type: protein
Organism: Homo sapiens
Identifier: Q15038
Protein name: DAZ-associated protein 2

Curated causal relations that act on it:
- HIPK2 (Homeodomain-interacting protein kinase 2) down-regulates the activity of DAZAP2 by phosphorylation.
  Evidence (PMID 33591310; Homo sapiens): In response to DNA damage, HIPK2 phosphorylates DAZAP2 at several Ser/Thr residues including Ser77, which inhibits its HIPK2-degrading function and targets it to the cell nucleus.